Relations of Homo sapiens RRN3 in PhosphoSitePlus, through Pathway Commons

RRN3 has its phosphorylation controlled by CDK2 [PMID 12124936, 15004009, 18669648, 18691976, 19276368, 19664994 and 18 more]; CSNK2A1 [PMID 12124936, 18452278, 18559419, 18669648, 20363803, 21659604 and 15 more]; MAPK3 [PMID 12620228, 21098478]; MAPK9 [PMID 15805466]; PRKAA1 [PMID 19815529, 23186163, 28835357]; PRKAG2 [PMID 19815529, 23186163, 28835357]; RPS6KA3 [PMID 12620228, 15558034, 18498750, 21098478, 22115753, 22617229 and 3 more].